oleate β-oxidation (thioesterase-dependent, yeast)

Source: MetaCyc pathway diagram

Processes:
1. (2E,5Z)-tetradecenoyl-CoA <=> (3E,5Z)-tetradeca-3,5-dienoyl-CoA
   catalysed by: FadB (inhibited by N-ethylmaleimide, iodoacetamide, tris-hydrochloride); Δ3-Δ2 -enoyl-CoA isomerase
2. (3E,5Z)-tetradeca-3,5-dienoyl-CoA + H2O => H+ + coenzyme A + (3E,5Z)-tetradecadienoate
   catalysed by: FadM; acyl-CoA thioesterase [peroxisome] (inhibited by coenzyme A [peroxisome])

Identifier: PWY-7292
